Pathway: lipoprotein biosynthesis (signal peptide cleavage)
Organism: Campylobacter jejuni subsp. jejuni serotype O:2 (strain ATCC 700819 / NCTC 11168)

Class: Protein modification

Member: Lipoprotein signal peptidase, gene lspA (Cj0361), UniProt Q0PBE9, EC 3.4.23.36
  Release of signal peptides from bacterial membrane prolipoproteins. Hydrolyzes -Xaa-Yaa-Zaa-|-(S,diacylglyceryl)Cys-, in which Xaa is hydrophobic (preferably Leu), and Yaa (Ala or Ser) and Zaa (Gly or Ala) have small, neutral side chains.
  Location: Cell inner membrane; Multi-pass membrane protein
  Function: This protein specifically catalyzes the removal of signal peptides from prolipoproteins.
  Evidence for the pathway: by sequence model
